Enterobacterial factors antagonize host defense

Organism: Homo sapiens
Source: Reactome R-HSA-9956593

Part of: Infection with Enterobacteria

This Reactome event describes mechanisms used by intracellular bacterial pathogens that deploy type III secretion system (T3SS) effectors to inhibit caspase-4 (CASP4)-mediated pyroptosis, a lytic form of cell death triggered during infection. Specifically, Shigella flexneri secretes OspC3, which catalyzes ADP-riboxanation of CASP4, thereby inhibiting its catalytic activity and blocking lipopolysaccharide (LPS)-induced pyroptosis (Kobayashi T et al., 2013; Li Z et al., 2021; Hou Y et al., 2023). Pathogenic Escherichia coli strains secrete the T3SS effector NleF, which directly binds and inhibits CASP4 as well as apoptotic caspases CASP8 and CASP9 (Blasche S et al., 2013). The crystal structure of the NleF:CASP9 complex revealed a novel inhibitory mechanism involving insertion of the NleF carboxy-terminus into the protease active site (Blasche S et al., 2013). Bacterial NleF blocks CASP4 activation in vitro and also inhibits CASP4 during enteropathogenic (EPEC) or enterohemorrhagic (EHEC) infection in epithelial cells (Pallett MA et al., 2017; Song T et al., 2017). During EPEC infection, NleF suppresses CASP4 activity and CASP4-dependent interleukin-18 (IL-18) processing (Pallett MA et al., 2017).
PMID: 28593173, 27624779, 23684308, 34671164, 23516580, 36624349

Steps, following the curated links (steps without a link are placed after those that make their inputs):

1. CALM binds bacterial OspC3
Shigella flexneri, a Gram-negative bacterium that damages the colonic epithelium and causes bacillary dysentery in humans, secretes the type III secretion system effector OspC3. OspC3 inactivates caspase-4 (CASP4) and suppresses CASP4-mediated pyroptosis, a lytic form of cell death triggered by intracellular lipopolysaccharide (LPS) (Kobayashi T. et al., 2013; Li Z. et al., 2021; Hou Y. et al., 2023). OspC3 catalyzes ADP-riboxanation of CASP4 by transferring ADP-ribose from NAD⁺ to the Nδ atom of an arginine residue (R314 in CASP4), followed by deamination of an Nω group to form an oxazolidine ring structure (Hou Y. et al., 2023). The catalytic activity of OspC3 is stimulated by its interaction with calcium-free calmodulin (CALM), which reconfigures the OspC3 catalytic pocket to facilitate NAD⁺ binding and promote stable ternary complex formation with CASP4 (Li Z. et al., 2021; Hou Y. et al., 2023). A homologous effector, CopC from Chromobacterium violaceum, shares ADP-riboxanase activity but differs in substrate specificity, targeting apoptotic caspases such as CASP3, CASP7, CASP8, and CASP9. Like OspC3, CopC also binds CALM to become catalytically active (Liu Y. et al., 2022; Zhang K. et al., 2022).
Reaction: CALM + OspC3 -> CALM:OspC3
Location: cytosol
Where:
  CALM = any of CALM1, CALM2, CALM3
  CALM:OspC3 = complex of CALM, OspC3
PMID: 35446120, 36423631, 23684308, 34671164, 36624349
Followed by: step 2

2. CASP4 binds CALM:OspC3
Shigella flexneri, a Gram-negative bacterium that damages the colonic epithelium and causes bacillary dysentery in humans, secretes the effector OspC3 via the type III secretion system. OspC3 inhibits caspase-4 (CASP4) and suppresses CASP4-mediated pyroptosis, a lytic form of cell death triggered by intracellular lipopolysaccharide (LPS) (Kobayashi T. et al., 2013; Li Z. et al., 2021; Hou Y. et al., 2023). Structural and biochemical analyses have shown that OspC3 recognizes CASP4 via its ankyrin repeat domain (Kobayashi T. et al., 2013; Li Z. et al., 2021; Hou Y. et al., 2023). OspC3 can bind both procaspase (p30) and processed (p20:p10; not depicted in this Reactome event) forms of CASP4 (Li Z. et al., 2021). It catalyzes ADP-riboxanation of CASP4 at arginine 314 (R314) by transferring ADP-ribose from NAD⁺ to the Nδ atom of the arginine side chain, followed by deamination of an Nω group to generate an oxazolidine ring structure (Li Z. et al., 2021; Hou Y. et al., 2023). The catalytic activity of OspC3 is enhanced by calcium-free calmodulin (CALM), which binds OspC3 and reconfigures its catalytic pocket to permit NAD⁺ binding. CALM binding also promotes the formation of a stable ternary complex between CALM:OspC3 and CASP4 (Li Z. et al., 2021; Hou Y. et al., 2023).
Reaction: 4 CALM:OspC3 + CASP4:LPS, CASP4:LPS:GBPs -> CALM:OspC3:CASP4:LPS, CALM:OspC3:CASP4:LPS:GBPs
Location: cytosol
Where:
  CASP4:LPS, CASP4:LPS:GBPs = any of 2xCASP4:LPS:(GBP1:GBP2:GBP3:GBP4:GDP) oligomer, 2xCASP4:LPS micelles
  2xCASP4:LPS:(GBP1:GBP2:GBP3:GBP4:GDP) oligomer = complex of LPS:(GBP1:GBP2:GBP3:GBP4) oligomer, 2 CASP4(?-377)
  2xCASP4:LPS micelles = complex of LPS micelles, 2 CASP4(?-377)
  LPS micelles = lipopolysaccharide
  CALM:OspC3:CASP4:LPS, CALM:OspC3:CASP4:LPS:GBPs = any of CALM:OspC3:CASP4:LPS, CALM:OspC3:CASP4:LPS:GBPs
  CALM:OspC3:CASP4:LPS = complex of 2xCASP4:LPS micelles, 2 CALM:OspC3
  CALM:OspC3:CASP4:LPS:GBPs = complex of 2 CALM:OspC3, 2xCASP4:LPS:(GBP1:GBP2:GBP3:GBP4:GDP) oligomer
PMID: 23684308, 34671164, 36624349
Followed by: step 3

3. OspC3 ADP-riboxanates CASP4
Shigella flexneri (S. flexneri) secretes the type III effector OspC3, which binds caspase-4 (CASP4) via its ankyrin repeat domain and inhibits LPS-induced pyroptosis by interacting with both the pro-caspase (p30) and processed (p20:p10; not depicted in this Reactome event) forms of CASP4 (Kobayashi T. et al., 2013; Li Z. et al., 2021; Hou Y. et al., 2023). OspC3 catalyzes ADP-riboxanation of CASP4 at arginine residue 314 (R314) in the caspase catalytic center by transferring ADP-ribose from NAD⁺ to the Nδ atom of the arginine side chain, followed by deamination of an Nω group to generate an oxazolidine ring structure (Li Z. et al., 2021; Hou Y. et al., 2023). Calcium-free calmodulin (CALM) enhances the catalytic activity of OspC3 by promoting NAD⁺ binding and stabilizing the ternary complex with CASP4, thereby enabling OspC3-mediated ADP-riboxanation that inhibits CASP4 enzymatic function (Li Z. et al., 2021; Hou Y. et al., 2023). Infection with Shigella flexneri lacking ospC3 leads to an enhanced CASP4-dependent inflammatory response in human epithelial cell lines, such as immortalized keratinocytes (HaCaT), colon adenocarcinoma cells (HT29) and epidermoid carcinoma (A431). In vivo, infection with the ospC3-deficient S. flexneri mutant results in decreased bacterial burden and increased survival in animal infection models (Kobayashi T. et al., 2013; Hou Y. et al., 2023). A homologous effector, CopC from Chromobacterium violaceum, shares ADP-riboxanase activity but differs in substrate specificity, targeting apoptotic caspases such as CASP3, CASP7, CASP8, and CASP9. Like OspC3, CopC requires binding to calcium-free calmodulin (CALM) for activation (Liu Y. et al., 2022; Zhang K. et al., 2022).
Reaction: CALM:OspC3:CASP4:LPS, CALM:OspC3:CASP4:LPS:GBPs + NAD -> NAM + NH4+ + 4 CALM:OspC3 + ADPrbx-R314-CASP4:LPS, ADPrbx-R314-CASP4:LPS:GBPs + H+
Location: cytosol
Catalysed by: CALM:OspC3:CASP4:LPS, CALM:OspC3:CASP4:LPS:GBPs, ADP-riboxanase-[protein] activity (active unit: OspC3)
Where:
  NAM = nicotinamide
  ADPrbx-R314-CASP4:LPS, ADPrbx-R314-CASP4:LPS:GBPs = any of 2xADPrbx-R314-CASP4:LPS micelles, 2xADPrbx-R314-CASP4:LPS:GBPs
  2xADPrbx-R314-CASP4:LPS micelles = complex of LPS micelles, 2 ADPrbx-R314-CASP4(?-377)
  ADPrbx-R314-CASP4(?-377): with deaminated residue at 314
  2xADPrbx-R314-CASP4:LPS:GBPs = complex of LPS:(GBP1:GBP2:GBP3:GBP4) oligomer, 2 ADPrbx-R314-CASP4(?-377)
PMID: 35446120, 36423631, 23684308, 34671164, 36624349

4. S.flexneri ipaH9.8 binds GBPs
The Gram-negative intracellular bacterium Shigella flexneri secretes the effector protein ipaH9.8 into host cells through its type III secretion system. Within host cells, IpaH9.8 functions as an E3 ubiquitin ligase, recruiting host E2 ubiquitin-conjugating enzymes and catalyzing the attachment of K48-linked polyubiquitin chains to target proteins (Rohde JR et al., 2007; Edwards DJ et al., 2014; Keszei AFA & Sicheri F 2017). Among the substrates of IpaH9.8 are guanylate-binding proteins (GBPs), including GBP1, GBP2, GBP4, and GBP6. The K48-linked polyubiquitin chains mark GBPs for recognition and degradation by the 26S proteasome, thereby abrogating their antimicrobial functions. GBP3 and GBP7 are not targeted by ipaH9.8 for ubiquitination (Wandel MP et al., 2017; Li P et al., 2017; Ji C et al. 2019; Ye Y et al., 2020; Goers L et al., 2023).
Reaction: GBP1,GBP2,GBP4,GBP6 + ipaH9.8 + Ub:UBE2D2 -> ipaH9.8:Ub:UBE2D2:GBPs
Location: cytosol
Where:
  GBP1,GBP2,GBP4,GBP6 = any of GBP1, GBP2, GBP4, GBP6
  Ub:UBE2D2 = complex of Ub-C85-UBE2D2, ubiquitin
  Ub-C85-UBE2D2: with S-(glycyl)-L-cysteine (Cys-Gly) at 85
  ubiquitin = any of RPS27A(1-76), UBA52(1-76), UBB(1-76), UBB(77-152), UBB(153-228), UBC(1-76), UBC(77-152), UBC(153-228), UBC(229-304), UBC(305-380), UBC(381-456), UBC(457-532), UBC(533-608), UBC(609-684)
  ipaH9.8:Ub:UBE2D2:GBPs = complex of GBP1,GBP2,GBP4,GBP6, ipaH9.8, Ub:UBE2D2
PMID: 25342744, 33303953, 29144452, 37014865, 31216343, 29024643, 18005683, 28115697
Followed by: step 5

5. S.flexneri ipaH9.8 ubiquitinates GBPs
To subvert the host immune response, the Gram-negative bacterium Shigella flexneri delivers its effector protein IpaH9.8 into host cells via the type III secretion system. Once inside the host cytosol, IpaH9.8 functions as an E3 ubiquitin ligase, recruiting host E2 ubiquitin-conjugating enzymes and catalyzing the attachment of K48-linked polyubiquitin chains to target proteins (Rohde JR et al., 2007; Edwards DJ et al., 2014). Among the substrates of IpaH9.8 are guanylate-binding proteins (GBPs), including GBP1, GBP2, GBP4, and GBP6. The K48-linked polyubiquitin chains mark GBPs for recognition and degradation by the 26S proteasome, thereby abrogating their antimicrobial functions. GBP3 and GBP7 are not targeted by ipaH9.8 for ubiquitination (Wandel MP et al., 2017; Li P et al., 2017; Ji C et al. 2019; Ye Y et al., 2020; Goers L et al., 2023).
Reaction: ipaH9.8:Ub:UBE2D2:GBPs + 2 Ub:UBE2D2 -> K48polyUb-GBPs + ipaH9.8 + 3 UBE2D2
Location: cytosol
Catalysed by: ipaH9.8:Ub:UBE2D2:GBPs, ubiquitin-protein transferase activity (EC 6.3.2.19)
Where:
  K48polyUb-GBPs = any of K48polyUb-GBP1, K48polyUb-GBP2, K48polyUb-GBP4, K48polyUb-GBP6
  K48polyUb-GBP1: with ubiquitinylated lysine at 207, ubiquitinylated lysine at 209, ubiquitinylated lysine at 210, ubiquitinylated lysine at 382, ubiquitinylated lysine at 562, ubiquitinylated lysine at 567, ubiquitinylated lysine at 573, ubiquitinylated lysine at 587
  K48polyUb-GBP2: with ubiquitinylated lysine
  K48polyUb-GBP4: with ubiquitinylated lysine
  K48polyUb-GBP6: with ubiquitinylated lysine
PMID: 25342744, 33303953, 29144452, 37014865, 31216343, 29024643, 18005683

6. CASP4 binds nleF
Enteropathogenic Escherichia coli (EPEC) and enterohemorrhagic E. coli (EHEC) use type III secretion system (T3SS) effectors to suppress host immune responses in intestinal epithelial cells. One such effector, NleF, directly binds and inhibits caspase-4 (CASP4) (Blasche S et al., 2013; Pallett MA et al., 2017; Song T et al., 2017). This binding inhibits the proteolytic activity of CASP4, preventing CASP4-mediated lytic cell death and processing of inflammatory cytokines such as interleukin-18 (IL-18) and IL-1β (Pallett MA et al., 2017; Song T et al., 2017). NleF has also been reported to bind to and inhibit enzymatic activities of CASP8 and CASP9 to prevent apoptosis (Blasche S et al., 2013). The crystal structure of the NleF:CASP9 complex revealed a novel inhibitory mechanism involving insertion of the NleF carboxy-terminus into the caspase active site (Blasche S et al., 2013).
Reaction: CASP4(?-377) + nleF -> CASP4:nleF
Location: cytosol
Where:
  CASP4:nleF = complex of CASP4(?-377), nleF
PMID: 28593173, 27624779, 23516580

Participating genes (13): CALM1, CALM2, CALM3, CASP4, GBP1, GBP2, GBP4, GBP6, RPS27A, UBA52, UBB, UBC, UBE2D2
Shigella flexneri genes: ipaH9.8, ospC3
Escherichia coli O157:H7 genes: nleF